Synaptic dysfunction leads to Impaired axonial transport
Key event relationship 3065, AOP-Wiki
Upstream event: Synaptic dysfunction
Downstream event: Impaired axonial transport

Part of:
- Neuron defect induced early behavioral change (AOP 471)